A Schematic diagram showing the p53 ubiquitination and degradation pathway through the ubiquitin-proteasome system
Targeting the ubiquitin-mediated proteasome degradation of p53 for cancer therapy. Tiffany DeVine, et al. Curr Pharm Des. ;19(18):3248-3262. PMC3637405, F1

A Schematic diagram showing the p53 ubiquitination and degradation pathway through the ubiquitin-proteasome system. Numbers indicate where strategies have developed to target the pathway to reactivate p53.

Candidate Homo sapiens genes, from OCR of the figure and alias matching: TP53, MFAP1, MDM4, MDM2
